Glycolysis in Psychrobacter arcticus (strain DSM 17307 / VKM B-2377 / 273-4)

Class: Carbohydrate degradation

Sub-pathway: D-glyceraldehyde 3-phosphate and glycerone phosphate from D-glucose
Step 2 of 4: Glucose-6-phosphate isomerase, gene pgi (Psyc_0109), UniProt Q4FVH5, EC 5.3.1.9
  alpha-D-glucose 6-phosphate = beta-D-fructose 6-phosphate [RHEA:11816]
  Location: Cytoplasm
  Evidence for the pathway: by sequence model

Sub-pathway: D-glyceraldehyde 3-phosphate from glycerone phosphate
Step 1 of 1: Triosephosphate isomerase, gene tpiA (Psyc_0065), UniProt Q4FVL9, EC 5.3.1.1
  D-glyceraldehyde 3-phosphate = dihydroxyacetone phosphate [RHEA:18585]
  Location: Cytoplasm
  Evidence for the pathway: by sequence model

Sub-pathway: pyruvate from D-glyceraldehyde 3-phosphate
Step 3 of 5: 2,3-bisphosphoglycerate-independent phosphoglycerate mutase, gene gpmI (Psyc_0701), UniProt Q4FTU8, EC 5.4.2.12
  (2R)-2-phosphoglycerate = (2R)-3-phosphoglycerate [RHEA:15901]
  Cofactors: Mn(2+)
  Function: Catalyzes the interconversion of 2-phosphoglycerate and 3-phosphoglycerate.
  Evidence for the pathway: by sequence model
Step 4 of 5: Enolase, gene eno (Psyc_1636), UniProt Q4FR74, EC 4.2.1.11
  (2R)-2-phosphoglycerate = phosphoenolpyruvate + H2O [RHEA:10164]
  Cofactors: Mg(2+)
  Location: Cytoplasm. Secreted. Cell surface
  Function: Catalyzes the reversible conversion of 2-phosphoglycerate (2-PG) into phosphoenolpyruvate (PEP). It is essential for the degradation of carbohydrates via glycolysis.
  Evidence for the pathway: by sequence model
